MNXR179383: PEPCARBOX-RXN

Reaction: CO2 (MNXM13) + phosphoenolpyruvate (MNXM73) = oxaloacetate (MNXM46) + phosphate (MNXM9)
Not balanced or not checked.

The same reaction in each source database:
- ModelSEED rxn30745 (PEPCARBOX-RXN; reac_549): Phosphate + Oxaloacetate = CO2 + Phosphoenolpyruvate
